# PLTP, phospholipid transfer protein (Homo sapiens)

Lipid-related gene in the LIPID MAPS Proteome Database (LMP001574). Gene ID 5360. UniProt P55058.

Synonyms: BPIFE; HDLCQ9
Map Location: 20q13.12
Summary: The protein encoded by this gene is one of at least two lipid transfer proteins found in human plasma. The encoded protein transfers phospholipids from triglyceride-rich lipoproteins to high density lipoprotein (HDL). In addition to regulating the size of HDL particles, this protein may be involved in cholesterol metabolism. At least two transcript variants encoding different isoforms have been found for this gene. [provided by RefSeq, Jul 2008]
Function: Facilitates the transfer of a spectrum of different lipid molecules, including diacylglycerol, phosphatidic acid, sphingomyelin, phosphatidylcholine, phosphatidylglycerol, cerebroside and phosphatidyl ethanolamine. Essential for the transfer of excess surface lipids from triglyceride-rich lipoproteins to HDL, thereby facilitating the formation of smaller lipoprotein remnants, contributing to the formation of LDL, and assisting in the maturation of HDL particles. PLTP also plays a key role in the uptake of cholesterol from peripheral cells and tissues that is subsequently transported to the liver for degradation and excretion. Two distinct forms of PLTP exist in plasma: an active form that can transfer PC from phospholipid vesicles to high-density lipoproteins (HDL), and an inactive form that lacks this capability.
Similarity: Belongs to the BPI/LBP/Plunc superfamily. BPI/LBP family.
Subcellular Location: Secreted.
Tissue Specificity: Wide tissue distribution. Placenta > pancreas > lung > kidney > heart > liver > skeletal muscle > brain.
KEGG pathways: PPAR signaling pathway
Reactome pathways: HDL-mediated lipid transport
GO function: lipid binding (IEA)
GO process: lipid metabolic process (TAS); lipid transport (IEA); sperm motility (IEA); vitamin E biosynthetic process (IEA)
GO component: extracellular region (TAS); extracellular space (IDA)
Domains: Bactericidal permeability-increasing protein, alpha/beta domain; Lipid-binding serum glycoprotein, C-terminal; Lipid-binding serum glycoprotein, N-terminal; Lipid-binding serum glycoprotein, conserved site